Carbaryl
Xyrauchen texanus, Comparative Toxicogenomics Database, MeSH D012721

Carbaryl results in decreased expression of:
- CHRM1 (PMID 9827057)
